RGL3 (ral guanine nucleotide dissociation stimulator-like 3)
Signalling relations curated in SPIKE. Organism: Homo sapiens.

Member of: RAL-GEFs (family)